EC 2.7.11.19: phosphorylase kinase

Reaction catalysed:
- 2 ATP + phosphorylase b = 2 ADP + phosphorylase a
Other names: dephosphophosphorylase kinase; glycogen phosphorylase kinase; PHK; phosphorylase b kinase; phosphorylase B kinase; phosphorylase kinase (phosphorylating)
Comments:
- Requires calmodulin for activity.
- The enzyme phosphorylates a specific serine residue in each of the subunits of the dimeric phosphorylase b.
- For muscle phosphorylase but not liver phosphorylase, this is accompanied by a further dimerization to form a tetrameric phosphorylase.
- The enzyme couples muscle contraction with energy production via glycogenolysis--glycolysis by catalyzing the Ca(2+)-dependent phosphorylation and activation of glycogen phosphorylase b.
- The gamma subunit of the tetrameric alphabetagammadelta enzyme is the catalytic subunit.
- Formerly EC 2.7.1.38.
Class: Transferases (EC 2.-.-.-) > Transferring phosphorus-containing groups (EC 2.7.-.-) > Protein-serine/threonine kinases (EC 2.7.11.-)

Swiss-Prot proteins (8 in 5 organisms):
- Bos taurus (Bovine): PHKG2 (Q2KJ16)
- Homo sapiens (Human): PHKG1 (Q16816), PHKG2 (P15735)
- Mus musculus (Mouse): Phkg1 (P07934), Phkg2 (Q9DB30)
- Oryctolagus cuniculus (Rabbit): PHKG1 (P00518)
- Rattus norvegicus (Rat): Phkg1 (P13286), Phkg2 (P31325)
